Organism: Acinetobacter baylyi (strain ATCC 33305 / BD413 / ADP1)

Sub-pathway: isopentenyl diphosphate from 1-deoxy-D-xylulose 5-phosphate
Step 1 of 6: 1-deoxy-D-xylulose 5-phosphate reductoisomerase, gene dxr (ACIAD1376), UniProt Q6FCG9, EC 1.1.1.267
  1-deoxy-D-xylulose 5-phosphate + NADPH + H(+) => 2-C-methyl-D-erythritol 4-phosphate + NADP(+) [RHEA:13717]
  Cofactors: Mg(2+), Mn(2+)
  Evidence for the pathway: by sequence model
Step 2 of 6: 2-C-methyl-D-erythritol 4-phosphate cytidylyltransferase, gene ispD (ACIAD1999), UniProt Q6FAU1, EC 2.7.7.60
  2-C-methyl-D-erythritol 4-phosphate + CTP + H(+) = 4-CDP-2-C-methyl-D-erythritol + diphosphate [RHEA:13429]
  Evidence for the pathway: by sequence model
Step 3 of 6: 4-diphosphocytidyl-2-C-methyl-D-erythritol kinase, gene ispE (ACIAD2903), UniProt Q6F8J0, EC 2.7.1.148
  4-CDP-2-C-methyl-D-erythritol + ATP = 4-CDP-2-C-methyl-D-erythritol 2-phosphate + ADP + H(+) [RHEA:18437]
  Function: Catalyzes the phosphorylation of the position 2 hydroxy group of 4-diphosphocytidyl-2C-methyl-D-erythritol.
  Evidence for the pathway: by sequence model
Step 4 of 6: 2-C-methyl-D-erythritol 2,4-cyclodiphosphate synthase, gene ispF (ACIAD1996), UniProt Q6FAU4, EC 4.6.1.12
  4-CDP-2-C-methyl-D-erythritol 2-phosphate = 2-C-methyl-D-erythritol 2,4-cyclic diphosphate + CMP [RHEA:23864]
  Cofactors: a divalent metal cation
  Function: Involved in the biosynthesis of isopentenyl diphosphate (IPP) and dimethylallyl diphosphate (DMAPP), two major building blocks of isoprenoid compounds. Catalyzes the conversion of 4-diphosphocytidyl-2-C-methyl-D-erythritol 2-phosphate (CDP-ME2P) to 2-C-methyl-D-erythritol 2,4-cyclodiphosphate (ME-CPP) with a corresponding release of cytidine 5-monophosphate (CMP).
  Evidence for the pathway: by sequence model
Step 5 of 6: 4-hydroxy-3-methylbut-2-en-1-yl diphosphate synthase (flavodoxin), gene ispG (ACIAD0561), UniProt Q6FEM3, EC 1.17.7.3
  (2E)-4-hydroxy-3-methylbut-2-enyl diphosphate + oxidized [flavodoxin] + H2O + 2 H(+) = 2-C-methyl-D-erythritol 2,4-cyclic diphosphate + reduced [flavodoxin] [RHEA:43604]
  Cofactors: [4Fe-4S] cluster
  Function: Converts 2C-methyl-D-erythritol 2,4-cyclodiphosphate (ME-2,4cPP) into 1-hydroxy-2-methyl-2-(E)-butenyl 4-diphosphate.
  Evidence for the pathway: by sequence model
Step 6 of 6: 4-hydroxy-3-methylbut-2-enyl diphosphate reductase, gene ispH (ACIAD3322), UniProt Q9RBJ0, EC 1.17.7.4
  isopentenyl diphosphate + 2 oxidized [2Fe-2S]-[ferredoxin] + H2O = (2E)-4-hydroxy-3-methylbut-2-enyl diphosphate + 2 reduced [2Fe-2S]-[ferredoxin] + 2 H(+) [RHEA:24488]
  dimethylallyl diphosphate + 2 oxidized [2Fe-2S]-[ferredoxin] + H2O = (2E)-4-hydroxy-3-methylbut-2-enyl diphosphate + 2 reduced [2Fe-2S]-[ferredoxin] + 2 H(+) [RHEA:24825]
  Cofactors: [4Fe-4S] cluster
  Function: Catalyzes the conversion of 1-hydroxy-2-methyl-2-(E)-butenyl 4-diphosphate (HMBPP) into a mixture of isopentenyl diphosphate (IPP) and dimethylallyl diphosphate (DMAPP). Acts in the terminal step of the DOXP/MEP pathway for isoprenoid precursor biosynthesis.
  Evidence for the pathway: by sequence model

Pathway: isopentenyl diphosphate biosynthesis via DXP pathway (isoprenoid biosynthesis) in Acinetobacter baylyi (strain ATCC 33305 / BD413 / ADP1).
